Reaction catalysed:
- (2R)-3-phosphoglycerate + GDP-alpha-D-mannose = 2-O-(alpha-D-mannosyl)-3-phosphoglycerate + GDP + H(+)
Rhea reactions: (2R)-3-phosphoglycerate + GDP-alpha-D-mannose = 2-O-(alpha-D-mannosyl)-3-phosphoglycerate + GDP + H(+) (RHEA:13537)
Cofactors recorded on its proteins: Mg(2+) (1)
Pathways recorded on its proteins:
- Carbohydrate biosynthesis; 2-(alpha-D-mannosyl)-D-glycerate biosynthesis; 2-(alpha-D-mannosyl)-D-glycerate from GDP-alpha-D-mannose (MPG route) (4)

Swiss-Prot proteins (4 in 4 organisms):
- Aeropyrum pernix (strain ATCC 700893 / DSM 11879 / JCM 9820 / NBRC 100138 / K1): mngA (Q9YDM5)
- Pyrococcus abyssi (strain GE5 / Orsay): mngA (Q9UZC1)
- Pyrococcus furiosus (strain ATCC 43587 / DSM 3638 / JCM 8422 / Vc1): mngA (Q8U380)
- Pyrococcus horikoshii (strain ATCC 700860 / DSM 12428 / JCM 9974 / NBRC 100139 / OT-3): mngA (O58689)

This is EC 2.4.1.217, mannosyl-3-phosphoglycerate synthase.
Other names: MPG synthase
Class: Transferases (EC 2.-.-.-) > Glycosyltransferases (EC 2.4.-.-) > Hexosyltransferases (EC 2.4.1.-)
Comments:
- The enzyme is absolutely specific for GDP-mannose and 3-phosphoglycerate, and transfers the mannosyl group with retention of configuration.
- In the hyperthermophilic archaeon Pyrococcus horikoshii, the mannosyl-3-phosphoglycerate formed is subsequently dephosphorylated by a specific phosphatase, EC 3.1.3.70, producing mannosylglycerate.
